# AKT1-FOXO1-WDFY2 complex

Organism: Homo sapiens
Source: CORUM
Cell line: HEK293T cells
Purification: anti tag coimmunoprecipitation
Reference: PMID 18388859

WDFY2 binds Akt1 and Foxo1 and facilitates Foxo1 Ser253 phosphorylation by insulin-stimulated Akt1.

Subunits (3):
- AKT1 (AKT serine/threonine kinase 1): RAC-alpha serine/threonine-protein kinase
- FOXO1 (forkhead box O1): Forkhead box protein O1
- WDFY2 (WD repeat and FYVE domain containing 2): WD repeat and FYVE domain-containing protein 2

Functions: positive regulation of adipose tissue development
